Compound: Ether
KEGG compound C13240
Also called: Anesthetic ether; Diethyl ether

## Properties
  Formula: C4H10O
  Exact mass: 74.0732
  Mol weight: 74.12

## Comment
  Same as: D01772

## Cross-references
  CAS: 60-29-7
  PubChem: 585984
  ChEBI: 35702
  PDB-CCD: ETZ[PDBj]
  NIKKAJI: J1.925I
